Pathway figure: Novel Pancreatic Endocrine Maturation Pathways Identified by Genomic Profiling and Causal Reasoning
Paper: Novel Pancreatic Endocrine Maturation Pathways Identified by Genomic Profiling and Causal Reasoning. Alex Gutteridge, et al. PLoS One. 2013;8(2):e56024. PMC3572136, F8
Possible Homo sapiens genes, matched automatically to the figure's text: TOP2A, KDM5B, NDC80, E2F1, AURKA, NEUROG3, CCND1, GAL, IL6, ID1, STAT1, SOCS3, STAT3, E2F2, FGFR3, AREG, ING4, NEUROD1, ANGPT2, CDKN1A, MAPK1, RET, SMAD3, SMAD4, BRAF, CCK, RB1, GRP, COL18A1, TFDP1
Possible Mus musculus genes, matched automatically to the figure's text: Top2a, Kdm5b, Ndc80, E2f1, Aurka, Neurog3, Ccnd1, Gal, Il6, Id1, Stat1, Socs3, Stat3, E2f2, Fgfr3, hs, Areg, Ing4, Neurod1, Angpt2, Cdkn1a, Mapk1, Ret, Smad3, Smad4, Braf, Cck, Rb1, Grp, Col18a1, Tfdp1

Caption: (A) The KDM5B, E2F1 and NEUROG3 pathway described in the text. Arrows within the blue boxes indicate predicted increases (green) or decreases (red) in activity of the given protein between day 8 and day 11. The pie charts indicate the number of gene expression changes between day 8 and day 11 that are correctly (blue) and incorrectly (red) predicted. Genes regulated by each protein are indicated on the right. Blue arrows indicate activation of gene expression by the protein and red arrows indicate inhibition. The red stop symbol indicates that KDM5B is a known inhibitor of E2F1 expression and the green cross that E2F1 is a known activator of NEUROG3 expression. (B) The IL6, SOCS3 and STAT3 pathway. All details as for (A). (C) A network of causal drivers for gene expression changes between day 8 and day 11. Species predicted to have increased activity at day 11 are given in yellow boxes, species predicted to have decreased activity are given in purple. The two pathways discussed in the text are highlighted by dashed lines and red arrows. Grey arrows indicate known regulatory interactions between species (both activating and inhibiting).
